SEPTIN7P9 (Homo sapiens): relations recorded in Comparative Toxicogenomics Database

SEPTIN7P9 is affected by S-(1,2-dichlorovinyl)-L-cysteine [PMID 35811015]; aflatoxin B1 [PMID 30157460]; lipopolysaccharide [PMID 35811015]; methyl methanesulfonate [PMID 23649840].